iAM_Pf480: Oxidative Phosphorylation
Organism: Plasmodium falciparum 3D7
9 reactions and 27 genes.
The model file names no subsystems; reactions are grouped by the subsystem or pathway that their identifiers have in BiGG, VMH, KEGG or MetaCyc, so a group may be only a fragment of its pathway.

reaction | equation | compartment | EC | gene rule | PMID
Cytochromecoxidase,mitochondrialComplexIV | 4 Ferrocytochrome C [mitochondria] + 8 H+ [mitochondria] + O2 [mitochondria] -> 4 Ferricytochrome c [mitochondria] + 2 H2O [mitochondria] + 4 H+ [cytosol] | several | 1.9.3.1 | COX2B [PF3D7_1430900] and COX5B [PF3D7_0927800] and COX6B [PF3D7_0928000] and COX2A [PF3D7_1361700] and mal_mito_2 and mal_mito_1 and COX11 [PF3D7_1475300] and SDH4 [PF3D7_1010300] | -
ATP synthase (four protons for one ATP) | ADP [mitochondria] + 4 H+ [cytosol] + Phosphate [mitochondria] -> ATP [mitochondria] + H2O [mitochondria] + 3 H+ [mitochondria] | several | 3.6.3.14 | PF3D7_0217100 and PF3D7_0703600 and PF3D7_0705900 and PF3D7_1147700 and PF3D7_1005800 and PF3D7_1235700 and OSCP [PF3D7_1310000] and PF3D7_1311300 and PF3D7_0715500 | -
NADH:ubiquinone oxidoreductase Complex I | H+ + Nicotinamide adenine dinucleotide - reduced + Ubiquinone-8 -> Nicotinamide adenine dinucleotide + Ubiquinol-8 | mitochondria | - | NDH2 [PF3D7_0915000] | -
Inorganic diphosphatase | H2O + Diphosphate -> H+ + 2 Phosphate | chloroplast | - | PPase [PF3D7_0316300] or VP2 [PF3D7_1235200] or VP1 [PF3D7_1456800] | -
Inorganic diphosphatase | H2O + Diphosphate -> H+ + 2 Phosphate | mitochondria | 3.6.1.1 | PPase [PF3D7_0316300] or VP2 [PF3D7_1235200] or VP1 [PF3D7_1456800] | -
Thioredoxin reductase (NADPH) | H+ + Nicotinamide adenine dinucleotide phosphate - reduced + Oxidized thioredoxin -> Nicotinamide adenine dinucleotide phosphate + Reduced thioredoxin | cytosol | 1.8.1.9, 1.6.4.5 | TRXR [PF3D7_0923800] and TRX1 [PF3D7_1457200] | -
Fumarate reductase | Flavin adenine dinucleotide reduced + Fumarate -> Flavin adenine dinucleotide oxidized + Succinate | mitochondria | 1.3.5.1 | SDHA [PF3D7_1034400] and SDHB [PF3D7_1212800] and SDH3 [PF3D7_0611100] | -
Polyphosphate kinase | ATP + Phosphate <-> ADP + Diphosphate | cytosol | - | PF3D7_1230200 | -
Polyphosphate kinase | ATP + Diphosphate <-> ADP + Inorganic triphosphate | cytosol | - | PF3D7_1230200 | -